A mathematical model

Component imported_variables
  values: C_m_Imp = 0.1033 mmol per cm3, C_c_Imp = 0.1124 mmol per cm3, psi_m = -28 millivolt, psi_c = -86.4 millivolt
Component solute_concentrations
  values: C_m_Na = 0.05 mmol per cm3, C_m_K = 0.002 mmol per cm3, C_m_Cl = 0.03 mmol per cm3, C_c_Na = 0.0164 mmol per cm3, C_c_K = 0.1637 mmol per cm3, C_c_Cl = 0.0203 mmol per cm3, C_s_Na = 0.1438 mmol per cm3, C_s_K = 0.00425 mmol per cm3, C_s_Cl = 0.112 mmol per cm3
  d(C_m_Na)/dtime = -(J_mc_Na + J_ms_Na)
  d(C_s_Na)/dtime = J_ms_Na - J_sc_Na
  d(C_c_Na)/dtime = J_mc_Na + J_sc_Na
  d(C_m_K)/dtime = -(J_mc_K + J_ms_K)
  d(C_s_K)/dtime = J_ms_K - J_sc_K
  d(C_c_K)/dtime = J_mc_K + J_sc_K
  d(C_m_Cl)/dtime = -(J_mc_Cl + J_ms_Cl)
  d(C_s_Cl)/dtime = J_ms_Cl - J_sc_Cl
  d(C_c_Cl)/dtime = J_mc_Cl + J_sc_Cl
Component constants
  values: RT = 2.579 J per mmol, F = 96.48 C per mmol, C_s_Imp = 0.04525 mmol per cm3, psi_s = 0 millivolt
Component mc_sodium_flux
  values: P_mc_Na = 3.27e-06 cm per s, J_mc_NaCl_max = 3.21e-05 flux, K_mc_Na_NaCl = 0.0511 mmol per cm3, K_mc_Cl_NaCl = 0.0192 mmol per cm3
  J_mc_Na = J_mc_NaCl + G_mc_Na
  G_mc_Na = P_mc_Na * F * (psi_m - psi_c) / RT * (C_m_Na - C_c_Na * exp((-F) / RT * (psi_m - psi_c))) / (1 - exp((-F) / RT * (psi_m - psi_c)))
  J_mc_NaCl = J_mc_NaCl_max * (C_m_Na / K_mc_Na_NaCl * C_m_Cl / K_mc_Cl_NaCl - C_c_Na / K_mc_Na_NaCl * C_c_Cl / K_mc_Cl_NaCl) / ((1 + C_m_Na / K_mc_Na_NaCl * C_m_Cl / K_mc_Cl_NaCl) * (1 + C_c_Na / K_mc_Na_NaCl) * (1 + C_c_Cl / K_mc_Cl_NaCl) + (1 + C_c_Na / K_mc_Na_NaCl * C_c_Cl / K_mc_Cl_NaCl) * (1 + C_m_Na / K_mc_Na_NaCl) * (1 + C_m_Cl / K_mc_Cl_NaCl))
Component mc_potassium_flux
  values: J_mc_KCl_max = 6.31e-08 flux, K_mc_K_KCl = 0.053 mmol per cm3, K_mc_Cl_KCl = 0.0213 mmol per cm3, P_mc_K = 4.9e-07 cm per s
  J_mc_K = J_mc_KCl + G_mc_K
  G_mc_K = P_mc_K * F * (psi_m - psi_c) / RT * (C_m_K - C_c_K * exp((-F) / RT * (psi_m - psi_c))) / (1 - exp((-F) / RT * (psi_m - psi_c)))
  J_mc_KCl = J_mc_KCl_max * (C_m_K / K_mc_K_KCl * C_m_Cl / K_mc_Cl_KCl - C_c_K / K_mc_K_KCl * C_c_Cl / K_mc_Cl_KCl) / ((1 + C_m_K / K_mc_K_KCl * C_m_Cl / K_mc_Cl_KCl) * (1 + C_c_K / K_mc_K_KCl) * (1 + C_c_Cl / K_mc_Cl_KCl) + (1 + C_c_K / K_mc_K_KCl * C_c_Cl / K_mc_Cl_KCl) * (1 + C_m_K / K_mc_K_KCl) * (1 + C_m_Cl / K_mc_Cl_KCl))
Component mc_chloride_flux
  values: P_mc_Cl = 1.43e-06 cm per s
  J_mc_Cl = J_mc_NaCl + J_mc_KCl + G_mc_Cl
  G_mc_Cl = P_mc_Cl * (-1) * F * (psi_m - psi_c) / RT * (C_m_Cl - C_c_Cl * exp((-(-1)) * F / RT * (psi_m - psi_c))) / (1 - exp((-(-1)) * F / RT * (psi_m - psi_c)))
Component sc_sodium_flux
  values: J_a_max = 2.69e-06 flux, K_Na_ATPase = 0.012 mmol per cm3
  J_sc_Na = (-3) * J_a
  J_a = J_a_max * 1 / (1 + (K_Na_ATPase / C_c_Na)^3)
Component sc_potassium_flux
  values: P_sc_K = 0.000474 cm per s
  J_sc_K = 2 * J_a + G_sc_K
  G_sc_K = P_sc_K * F * (psi_s - psi_c) / RT * (C_s_K - C_c_K * exp((-F) / RT * (psi_s - psi_c))) / (1 - exp((-F) / RT * (psi_s - psi_c)))
Component sc_chloride_flux
  values: P_sc_Cl = 9.16e-05 cm per s
  J_sc_Cl = G_sc_Cl
  G_sc_Cl = P_sc_Cl * (-1) * F * (psi_s - psi_c) / RT * (C_s_Cl - C_c_Cl * exp((-(-1)) * F / RT * (psi_s - psi_c))) / (1 - exp((-(-1)) * F / RT * (psi_s - psi_c)))
Component ms_sodium_flux
  values: P_ms_Na = 4.8e-06 cm per s
  J_ms_Na = G_ms_Na
  G_ms_Na = P_ms_Na * F * (psi_m - psi_s) / RT * (C_m_Na - C_s_Na * exp((-F) / RT * (psi_m - psi_s))) / (1 - exp((-F) / RT * (psi_m - psi_s)))
Component ms_potassium_flux
  values: P_ms_K = 4.8e-06 cm per s
  J_ms_K = G_ms_K
  G_ms_K = P_ms_K * F * (psi_m - psi_s) / RT * (C_m_K - C_s_K * exp((-F) / RT * (psi_m - psi_s))) / (1 - exp((-F) / RT * (psi_m - psi_s)))
Component ms_chloride_flux
  values: P_ms_Cl = 2.4e-06 cm per s
  J_ms_Cl = G_ms_Cl
  G_ms_Cl = P_ms_Cl * (-1) * F * (psi_m - psi_s) / RT * (C_m_Cl - C_s_Cl * exp((-(-1)) * F / RT * (psi_m - psi_s))) / (1 - exp((-(-1)) * F / RT * (psi_m - psi_s)))
Component total_transepithelial_sodium_flux
  J_Na = J_mc_Na + J_ms_Na
Component total_transepithelial_potassium_flux
  J_K = J_mc_K + J_ms_K
Component total_transepithelial_chloride_flux
  J_Cl = J_mc_Cl + J_ms_Cl
Component osmolarities
  Osm_m = C_m_Na + C_m_K + C_m_Cl + C_m_Imp
  Osm_c = C_c_Na + C_c_K + C_c_Cl + C_c_Imp
  Osm_s = C_s_Na + C_s_K + C_s_Cl + C_s_Imp
Component mc_transepithelial_volume_flux
  values: L_mc_v = 5.22e-09 cm per s mmHg
  J_mc_v = L_mc_v * RT * (Osm_m - Osm_c)
Component ms_transepithelial_volume_flux
  values: L_ms_v = 0 cm per s mmHg
  J_ms_v = L_ms_v * RT * (Osm_m - Osm_s)
Component sc_transepithelial_volume_flux
  values: L_sc_v = 5.22e-07 cm per s mmHg
  J_sc_v = L_sc_v * RT * (Osm_s - Osm_c)
Component total_transepithelial_volume_flux
  J_v = J_mc_v + J_ms_v

This is chang_1999 (CellML model).

Publication: PMID 10362782

This is the CellML description of Chang and Fujita's 1999 numerical model of the renal distal tubule. It should be noted that the initial conditions used in this description represent those in the early distal tubule. For model representations of the late distal tublule, these initial values should be replaced with those listed in the orginal paper for the late distal tubule. The model from the original paper has been modified slightly to include differential equations defining the change in solute concentrations over time. These equations were added to facilitate the use of the CellML code in CMISS.
The new version of this model has been re-coded to remove the reaction element and replace it with a simple MathML description of the model reaction kinetics. This is thought to be truer to the original publication, and information regarding the enzyme kinetics etc will later be added to the metadata through use of an ontology. The model runs in the PCEnv simulator but gives a flat output.
This is the CellML description of Chang and Fujita's 1999 numerical model of the renal distal tubule. It should be noted that the initial conditions used in this description represent those in the early distal tubule. For model representations of the late distal tublule, these initial values should be replaced with those listed in the orginal paper for the late distal tubule. The model from the original paper has been modified slightly to include differential equations defining the change in solute concentrations over time. These equations were added to facilitate the use of the CellML code in CMISS.